Text mining of the figure suggests these Homo sapiens genes: GNG2, PDE2A, CNGA3, GNG7, NT5C2, GNG8, GNGT1, GNG4, GNG5, GNG11, PRKG2, GNGT2, NPPA, GNG13, GNG12, GNG10, GNG3

Caption: Binding of atrial natriuretic peptide (ANP), B-type natriuretic peptide (BNP), or other as-of-yet unidentified ligands to pGC-A or unknown ligands to pGC-G induces the conversion of GTP to cGMP by the particulate guanylyl cyclases. The produced cGMP can then open CNGA3 channels to depolarize the GG neuron, induce additional signaling through cGKII, or be degraded to GMP by Pde2a.
Paper: The Grueneberg Ganglion olfactory subsystem employs a cGMP signaling pathway. Cambrian Y. Liu, et al. J Comp Neurol. ;516(1):36-48. PMC4314211, Figure 8
Pathway figure: Grueneberg Ganglion olfactory subsystem employs a cGMP signaling pathway
